SH2B1 (Homo sapiens): relations recorded in Comparative Toxicogenomics Database

SH2B1 is affected by 2-palmitoylglycerol [PMID 37199045]; Arsenic [PMID 25304211]; Copper [PMID 20931265]; acrolein [PMID 32699268]; alpha-pinene [PMID 32699268]; butanal [PMID 26079696]; caffeine [PMID 35688186]; carcinogenic agent [PMID 22269147]; copper(II) sulfate [PMID 19549813]; leflunomide [PMID 28988120]; ozone [PMID 32699268]; potassium dichromate [PMID 23718831]; thiosemicarbazone [PMID 20931265]; urethane [PMID 28818685]; valproic acid [PMID 29154799]; volatile organic compound [PMID 32699268].